The Synthetic Chloride Membrane Transporter (SCMTR) Family (TC 1.D.214)

Transporter Classification Database family. Class 1: Channels/Pores; subclass 1.D: Non-Ribosomally Synthesized Channels.

The Synthetic Chloride Membrane Transporter (SCMTR) Family

Synthetic chloride membrane transporter (SCMTR) 65b, introduced in 2002, was the first synthetic anion channel (Schlesinger et al. 2002). Minooei et al. 2018 investigated the role of the N-terminal chain and linker units on the single channel activity of SCMTR analogues (see figure below). Conductance measurements were made using planar bilayers made from 3 different lipids: (1) asolectin, (2) DOPC:egg PE and (3) DPhPC. The most active chloride-selective channel, made from SCMTR 65a, had two unique conductance states in membranes made from asolectin (15.5 ± 4.1 pS and 27.8 ± 3.1 pS at 65 mV) and from DOPC: egg PE (18.8 ± 1.6 and 20.3 ± 1.9 pS at −130 mV). Notably, 65a did not form channels in membranes made from DPhPC, a popular lipid in the channel field. These results showed that ion transporters, particularly those that self-assemble to form channels, interact differently with various lipids. MD simulations revealed membrane reorganization during formation of SCMTR channels.

Structures of SCMTR 65a and SCMTR 65b, which gave the first example of a synthetic anion channel. The two analogues differ in their N-terminal aliphatic chains (C12vs. C18) and in their linker regions (succinic vs. glycolic acid).